Organism: Staphylococcus aureus (strain MW2)

Sub-pathway: staphyloxanthin from farnesyl diphosphate
Step 1 of 5: 4,4'-diapophytoene synthase, gene crtM (MW2483), UniProt Q8NUQ5, EC 2.5.1.96
  2 (2E,6E)-farnesyl diphosphate = 15-cis-4,4'-diapophytoene + 2 diphosphate [RHEA:31547]
  Cofactors: Mg(2+)
  Evidence for the pathway: by similarity
Step 2 of 5: 4,4'-diapophytoene desaturase (4,4'-diaponeurosporene-forming), gene crtN (MW2482), UniProt Q8NUQ6, EC 1.3.8.-
  15-cis-4,4'-diapophytoene + 3 FAD + 3 H(+) = all-trans-4,4'-diaponeurosporene + 3 FADH2 [RHEA:42800]
  Function: Involved in the biosynthesis of the yellow-orange carotenoid staphyloxanthin, which plays a role in the virulence via its protective function against oxidative stress. Catalyzes three successive dehydrogenation reactions that lead to the introduction of three double bonds into 4,4'-diapophytoene (dehydrosqualene), with 4,4'-diapophytofluene and 4,4'-diapo-zeta-carotene as intermediates, and 4,4'-diaponeurosporene (the major deep-yellow pigment in staphylococci strains) as the end product.
  Evidence for the pathway: by similarity
Step 3 of 5: 4,4'-diaponeurosporene oxygenase, gene crtP (MW2485), UniProt Q8NUQ3, EC 1.14.99.-
  all-trans-4,4'-diaponeurosporene + 2 AH2 + 2 O2 = 4,4'-diaponeurosporenal + 2 A + 3 H2O [RHEA:56104]
  Cofactors: FAD
  Function: Involved in the biosynthesis of the yellow-orange carotenoid staphyloxanthin, which plays a role in the virulence via its protective function against oxidative stress. Catalyzes the oxidation of the terminal methyl side group of 4,4'-diaponeurosporene to form 4,4'-diaponeurosporen-4-al.
  Evidence for the pathway: by similarity
Step 4 of 5: 4,4'-diaponeurosporenoate glycosyltransferase, gene crtQ (MW2484), UniProt Q8NUQ4, EC 2.4.1.-
  Location: Cell membrane; Multi-pass membrane protein
  Function: Catalyzes the glycosylation of 4,4'-diaponeurosporenoate, i.e. the esterification of glucose at the C1'' position with the carboxyl group of 4,4'-diaponeurosporenic acid, to form glycosyl-4,4'-diaponeurosporenoate. This is a step in the biosynthesis of staphyloxanthin, an orange pigment present in most staphylococci strains (By similarity).
Step 5 of 5: Glycosyl-4,4'-diaponeurosporenoate acyltransferase, gene crtO (MW2486), UniProt Q8NUQ2, EC 2.3.1.-
  Location: Cell membrane; Single-pass membrane protein
  Function: Catalyzes the acylation of glycosyl-4,4'-diaponeurosporenoate, i.e. the esterification of glucose at the C6'' position with the carboxyl group of the C(15) fatty acid 12-methyltetradecanoic acid, to yield staphyloxanthin. This is the last step in the biosynthesis of this orange pigment, present in most staphylococci strains (By similarity).

Pathway: staphyloxanthin biosynthesis (carotenoid biosynthesis) in Staphylococcus aureus (strain MW2).
